# MetR regulon

Organism: Tolumonas auensis DSM 9187
Source: RegPrecise 3
Regulator type: Transcription factor
Regulation mode: repressor (activator)
Size: 2 genes in 2 operons
Method: comparative genomics reconstruction; positions are relative to the first gene's start codon

Regulated operons:
- metR. Site: CTTGCAGGTTTTTCATG at -14 (score 4.6). Genes: metR (Tola_2943): Homocysteine-responsive transcriptional regulator of methionine metabolism, LysR family.
- metE. Site: CATGAAAAACCTGCAAG at -112 (score 4.5). Genes: metE (Tola_2944): 5-methyltetrahydropteroyltriglutamate--homocysteine methyltransferase (EC 2.1.1.14).

Biological process: Methionine biosynthesis
Effector: Homocysteine
Regulator family: LysR
Regulator locus tag: Tola_2943
Regulog: MetR - Psychromonadaceae/Aeromonadales
